MNXR204478: reaction in the MetaNetX namespace

Reaction: S-adenosyl-L-homocysteine + cerivastatin-M23 + 2 H(+) + O2 + NADPH = S-adenosyl-L-methionine + cerivastatin-M24 + NADP(+) + H2O2
Mass and charge balanced.
Compounds:
- S-adenosyl-L-homocysteine (MNXM1102167; chebi:57856), C14H20N6O5S, charge 0, SMILES NC1=NC=NC2=C1N=CN2[C@@H]1O[C@H](CSCC[C@H]([NH3+])C(=O)[O-])[C@@H](O)[C@H]1O
- cerivastatin-M23 (MNXM1582204; vmhM:crvsm23), C25H31FNNaO6, charge 0, SMILES COCC1=C(C(C)CO)N=C(C(C)C)C(C=CC(O)CC(O)C(=O)[O-])=C1C1=CC=C(F)C=C1.[Na+]
- H(+) (MNXM1; mnx:PROTON), H, charge 1, SMILES [H+]
- O2 (MNXM735438; chebi:15379), O2, charge 0, SMILES O=O
- NADPH (MNXM738702; chebi:57783), C21H26N7O17P3, charge -4, SMILES NC(=O)C1=CN([C@@H]2O[C@H](COP(=O)([O-])OP(=O)([O-])OC[C@H]3O[C@@H](N4C=NC5=C4N=CN=C5N)[C@H](OP(=O)([O-])[O-])[C@@H]3O)[C@@H](O)[C@H]2O)C=CC1
- S-adenosyl-L-methionine (MNXM1363767; chebi:59789), C15H23N6O5S, charge 1, SMILES C[S+](CC[C@H]([NH3+])C(=O)[O-])C[C@H]1O[C@@H](N2C=NC3=C2N=CN=C3N)[C@H](O)[C@@H]1O
- cerivastatin-M24 (MNXM1582205; vmhM:crvsm24), C24H29FNNaO6, charge 0, SMILES CC(C)C1=NC(C(C)CO)=C(CO)C(C2=CC=C(F)C=C2)=C1C=CC(O)CC(O)C(=O)[O-].[Na+]
- NADP(+) (MNXM5; chebi:58349), C21H25N7O17P3, charge -3, SMILES NC(=O)C1=CC=C[N+]([C@@H]2O[C@H](COP(=O)([O-])OP(=O)([O-])OC[C@H]3O[C@@H](N4C=NC5=C4N=CN=C5N)[C@H](OP(=O)([O-])[O-])[C@@H]3O)[C@@H](O)[C@H]2O)=C1
- H2O2 (MNXM732620; chebi:16240), H2O2, charge 0, SMILES [H]OO[H]

The same reaction in each source database:
- VMH CRVS23M24hc: S-Adenosyl-L-homocysteine + O2 + 2 h + Nicotinamide adenine dinucleotide phosphate - reduced + cerivastatin-M23 => S-Adenosyl-L-methionine + Nicotinamide adenine dinucleotide phosphate + Hydrogen peroxide + cerivastatin-M24
